Pathway figure: Concomitant attenuation of HMG-CoA reductase expression potentiates the cancer cell growth-inhibitory effect of statins and expands their efficacy in tumor cells with epithelial characteristics
Paper: Concomitant attenuation of HMG-CoA reductase expression potentiates the cancer cell growth-inhibitory effect of statins and expands their efficacy in tumor cells with epithelial characteristics. Takuro Ishikawa, et al. Oncotarget. 2018 Jun 29;9(50):29304-29315. PMC6047681, F1
Candidate Homo sapiens genes, from OCR of the figure and alias matching: HMGCR

Caption: Mevalonate pathway enzymes are shown in green (HMG-CoA reductase [HMGCR] in blue) and their chemical inhibitors are depicted in red. Dashed arrows represent multi-enzyme processes.
